two linked disacharide tetrapeptide and tripeptide murein units (uncrosslinked, middle of chain) (cpd15504) in ModelSEED biochemistry

formula C71H111N13O40, charge -4, mass 1767.0; SMILES CC(=O)N[C@@H]1[C@@H](O[C@H](C)C(=O)N[C@@H](C)C(=O)N[C@H](CCC(=O)N[C@@H](CCC[C@@H]([NH3+])C(=O)[O-])C(=O)N[C@H](C)C(=O)[O-])C(=O)[O-])[C@H](O[C@@H]2O[C@H](CO)[C@@H](OC3O[C@H](CO)[C@@H](O[C@@H]4O[C@H](CO)[C@@H](O)[C@H](O)[C@H]4NC(C)=O)[C@H](O[C@H](C)C(=O)N[C@@H](C)C(=O)N[C@H](CCC(=O)N[C@@H](CCC[C@@H]([NH3+])C(=O)[O-])C(=O)[O-])C(=O)[O-])[C@H]3NC(C)=O)[C@H](O)[C@H]2NC(C)=O)[C@@H](CO)O[C@@H]1O; InChIKey ZVVBQGOOWXCLIK-MEMPIACWSA-J

Synonyms: a peptidoglycan dimer with tetrapeptide and tripepetide stems (meso diaminopimelate containing); peptidoglycan dimer with tetrapeptide and tripepetide stems (meso diaminopimelate containing); two linked disaccharide tetrapeptide and tripeptide murein units (uncrosslinked, middle of chain)

MetaCyc CPD0-2274; BiGG murein4p3p

Formed in:
- H2O + two linked disacharide pentapeptide and tripeptide murein units (uncrosslinked, middle of chain) <=> D-Alanine + two linked disacharide tetrapeptide and tripeptide murein units (uncrosslinked, middle of chain) (rxn08894, EC 3.4.16.4)
- H2O + two disacharide linked murein units, tripeptide crosslinked tetrapeptide (A2pm->D-ala) (middle of chain) <=> two linked disacharide tetrapeptide and tripeptide murein units (uncrosslinked, middle of chain) (rxn08896)
- H2O + two linked disacharide tetrapeptide murein units (uncrosslinked, middle of chain) <=> D-Alanine + two linked disacharide tetrapeptide and tripeptide murein units (uncrosslinked, middle of chain) (rxn08927, EC 3.4.17.13)
Consumed in:
- H2O + two linked disacharide tetrapeptide and tripeptide murein units (uncrosslinked, middle of chain) <=> D-Alanine + two linked disacharide tripeptide murein units (uncrosslinked, middle of chain) (rxn08929, EC 3.4.17.13)
- two linked disacharide tetrapeptide and tripeptide murein units (uncrosslinked, middle of chain) <=> N-Acetyl-D-glucosamine(anhydrous)N-Acetylmuramyl-tripeptide + N-Acetyl-D-glucosamine(anhydrous)N-Acetylmuramyl-tetrapeptide (rxn08938)